mmu-miR-3960
Mus musculus, miRTarBase

Content: experimentally tested microRNA to target interactions; genes are those of the organism named

Weak evidence from HITS-CLIP, PMID 26203562 (1):
Prkg2
